Organism: Homo sapiens

Regulation collected from pathway and interaction resources:
- Signalling regulators without a cited paper, each inhibits [this gene product]: RGMA [KEGG]
- E2F4 (Transcription factor E2F4) regulates transcription of [this gene product] [HTRIdb; PMID 17531812]
- FOS (Protein c-Fos) induces transcription of [this gene product] [PAZAR, TRRUST, DoRothEA confidence A; PMID 22721266]
- TAF1 (Transcription initiation factor TFIID subunit 1) induces transcription of [this gene product] [TRRUST; PMID 22721266]
- YY1 (Transcriptional repressor protein YY1) induces transcription of [this gene product] [TRRUST, DoRothEA confidence D; PMID 22721266]

Intercellular roles and location: cell surface, ecm, extracellular, intracellular, ligand, plasma membrane, plasma membrane transmembrane, transmembrane, transmembrane predicted

Target: LRIG2
Identifier: O94898
Protein name: Leucine-rich repeats and immunoglobulin-like domains protein 2